RHEA:72663: C-terminal L-alpha-aminoacyl-L-glutamyl-L-glutamyl-L-phenylalanyl-[tubulin] + H2O = C-terminal L-alpha-aminoacyl-L-glutamyl-L-glutamyl-[tubulin] + L-phenylalanine

Left side:
- C-terminal L-alpha-aminoacyl-L-glutamyl-L-glutamyl-L-phenylalanyl-[tubulin]: GENERIC:18133; reactive part C-terminal L-alpha-amino-acyl-L-glutamyl-L-glutamyl-L-phenylalanine residue (CHEBI:192362)
- H2O [water]: CHEBI:15377; formula H2O, charge 0; SMILES O
Right side:
- C-terminal L-alpha-aminoacyl-L-glutamyl-L-glutamyl-[tubulin]: GENERIC:16435; reactive part C-terminal alpha-amino-acyl-L-glutamyl-L-glutamate residue (CHEBI:149555)
- L-phenylalanine [L-phenylalanine zwitterion]: CHEBI:58095; formula C9H11NO2, charge 0; SMILES [NH3+][C@@H](Cc1ccccc1)C(=O)[O-]
Reaction SMILES (left to right): *N[C@@H](*)C(=O)N[C@@H](CCC(=O)[O-])C(=O)N[C@@H](CCC(=O)[O-])C(=O)N[C@@H](CC1=CC=CC=C1)C(=O)[O-].[H]O[H]>>*N[C@@H](*)C(=O)N[C@@H](CCC(=O)[O-])C(=O)N[C@@H](CCC(=O)[O-])C(=O)[O-].[NH3+][C@@H](CC1=CC=CC=C1)C(=O)[O-]
Status: approved, chemically balanced.

Enzymes curated in Swiss-Prot (3 proteins, 3 organisms):
- Homo sapiens (Human): MATCAP1, Microtubule-associated tyrosine carboxypeptidase 1 (Q68EN5; physiological direction left-to-right; experimental; PMID:35482892)
- Mus musculus (Mouse): Matcap1, Microtubule-associated tyrosine carboxypeptidase 1 (Q810A5; physiological direction left-to-right; by similarity)
- Rattus norvegicus (Rat): Matcap1, Microtubule-associated tyrosine carboxypeptidase 1 (Q4V7A9; physiological direction left-to-right; by similarity)

Literature: PMID:35482892
